Type: peptide

Targets:
MRGPRX2 [MRGPRX2] (agonist; pEC50 6.0; human; PMID 28288109, 25517090)
NK1 receptor [TACR1] (agonist, full agonist; pKi 8.5-10.3; human; PMID 11786503, 15265501)
NK2 receptor [TACR2] (agonist, full agonist; pKi 5.9-6.9; human; PMID 11786503, 9190866, 7682062)
NK3 receptor [Tacr3] (agonist, full agonist; pKi 5.3; mouse; PMID 11226387)
NK3 receptor [TACR3] (agonist, full agonist; pKi 5.0-6.0; human; PMID 9190866, 11226387)

Ligand: substance P